CHMP4A
Organism: Homo sapiens
Identifier: Q9BY43
Protein name: Charged multivesicular body protein 4a

Regulation collected from pathway and interaction resources:
- CDK13 (Cyclin-dependent kinase 13) acts on CHMP4A [HPRD, PhosphoPoint; PMID 16730941]
- Binding partners, no direction known: CHMP4B [HINT, HPRD, HuRI; PMID 16730941]; DAB2IP [KEGG, SPIKE; PMID 17350572]; PDCD6IP [DIP, HINT, HPRD, IntAct, KEGG, Lit-BM-17, SPIKE, Wang; PMID 18511562, 14505569, 14505570, 17350572, 18641129, 21191027, 12860994, 14583093, 14678797, 16189514]; STAMBP [HINT, Lit-BM-17, SPIKE; PMID 16730941, 17711858]; SYT17 [HINT, HPRD, HuRI, IntAct, SPIKE; PMID 16730941, 16189514, 25416956, 31515488, 17145710]; VPS4A [HINT, HPRD, Lit-BM-17; PMID 12860994, 14505569, 14505570, 16730941]

Intercellular roles and location: intracellular